PARP inhibitors in combination with other therapeutics
Poly(ADP-Ribose) Polymerase Inhibitors in Pancreatic Cancer: A New Treatment Paradigms and Future Implications. Medhavi Gupta, et al. Cancers (Basel). 2019 Dec;11(12):1980. PMC6966572, F2

PARP inhibitors in combination with other therapeutics. Abbreviations: C = chemotherapy; R = radiotherapy; cGAS = cyclic GMP-AMP synthase; cGMP=cyclic guanosine monophosphate; STING = stimulator of interferon genes; IRF3 = interferon regulatory factor 3; TBK1 = TANK binding kinase 1; NF-κB = nuclear factor kappa-light-chain-enhancer of activated B cells; IFN = interferon. (Upper panel): PARP inhibitors in combination with chemotherapy and radiation therapy (A) Chemotherapy agents like platinum containing compounds and topoisomerase inhibitors and radiation therapy lead DNA damage. (B) DNA breaks lead to upregulation of PARP enzymes. (C) In normal healthy cells, PARP-1 binds to DNA damage site leading to poly ADP-ribose formation, recruitment of DNA repair proteins. This process leads to successful repair of DNA and cell survival. (D) PARPi binds to catalytic site PARP enzyme and traps PARP-1 at the NA damage site. This leads to defective DNA repair and eventually, cell death. (Lower Panel): (1) PARPi lead to double strand (ds) DNA breaks, (2) dsDNA breaks lead to generation of cytosolic DNA fragments, (3) Cytoplasmic dsDNA activates cGAS, (4) Activation of cGAS catalyzes production of cGMP, (5) cGMP activates STING pathway, (6–8) STING pathway in return activates either NF- κB or TBK1- IRF3-Type I IFN pathway. (9) Activation of Type I IFN pathway alters tumor immune microenvironment through upregulation of PDL-1 and MHC and increased CXCL9, 10, CCR7 leading to enhanced cytotoxic T cell, helper T cells and dendritic cell function. (10) Homologous recombinant deficient tumors secrete a higher neoantigen load that is associated with an increased number of tumor-infiltrating lymphocytes.

Candidate Homo sapiens genes, from OCR of the figure and alias matching: CCR7, CXCL10, CXCL9, APC, IRF3, TBK1
